Regulatory T cell infiltration in tumors: implications for innovative immune precision therapies
Mechanisms of regulatory T cell infiltration in tumors: implications for innovative immune precision therapies. Shohei Koyama, et al. J Immunother Cancer. 2021;9(7):e002591. PMC8327843, F2

Mechanisms leading to Treg infiltration and adaptation in the inflamed TME. Inflammation-associated infiltration: chemokine and cytokine dependent recruitment. Tregs possess multiple chemokine receptors. Chemokine gradients such as CCR4-CCL17/22, CCR8-CCL1, CCR5-CCL5, and CCR10-CCL28 are involved in recruiting Tregs into the TME. Hyperactivation of focal adhesion kinase (FAK) is correlated with Treg infiltration and CD8+ T cell exclusion via regulation of the production of chemokines such as CCL5 by tumor cells. Tumor hypoxia induces the expression of CCL28 and promotes the recruitment of Tregs via CCR10. activated CD8+ T cells also produce CCL17/22 that recruit Tregs. On the other hand, chemokine gradients such as CXCR3-CXCL9/10/11 are involved in CD8+ T cell recruitment. Metabolic adaptation. Effector T cells and Tregs employ different metabolic system in normal versus inflammatory conditions. TCR stimulation provokes a specific metabolic program through the PI3K-mTOR signaling pathway, leading to increased uptake of glucose through glucose transporter (GLUT) to enhance aerobic glycolysis. Activated effector T cells shift their metabolic program from oxidative phosphorylation (OXPHOS) to aerobic glycolysis. Metabolic reprogramming in tumor cells changes the TME into a nutrient-restricted, lactate-rich, and hypoxic environment, which is unfavorable for the survival and function of effector T cells. FOXP3 plays an essential role in this distinct metabolic program of Tregs by suppressing glycolysis, promoting OXPHOS, and enabling the use of lactate through monocarboxylate transporter 1 (MCT1) as an energy source. While tumor-infiltrating non-Tregs convert pyruvate to lactate to maintain glycolysis, Tregs in the TME convert pyruvate to acetyl-CoA in the mitochondria to trigger the tricarboxylic acid (TCA) cycle, which provides a survival benefit to Tregs over effector T cells in the low-glucose, high-extracellular lactate TME. mTOR, mammalian target of rapamycin; PI3K phosphoinositide 3-kinase; TME, tumor microenvironment; Tregs, regulatory T cells.

Automatic matches of the figure's words to Homo sapiens gene names (unchecked): CCL17, CCL22, CCR4, CCR8, CCR5, CCR10, CCL1, CCL5, CCL28, CXCR3
Automatic matches of the figure's words to Mus musculus gene names (unchecked): Ccl17, Ccl22, Ccr4, Ccr8, Ccr5, Ccr10, mct1, Ccl1, Ccl5, Ccl28, Cxcl9, Cxcr3
